n-butoxyethanol
Danio rerio, Comparative Toxicogenomics Database, MeSH C017096

N-butoxyethanol results in decreased expression of mRNA:
- acox1, adh8b, cpt1b, dhfr, hmgcra, pex11a (PMID 32979392)

N-butoxyethanol results in increased expression of mRNA:
- aclya, celf3a, cyp26a1, sardh, tyms (PMID 32979392)

Effects on cell and tissue processes:
- n-butoxyethanol affects embryo development, in Embryo, Nonmammalian (PMID 32979392)
- n-butoxyethanol affects pericardium development, in Embryo, Nonmammalian, Pericardium (PMID 32979392)
